Reaction: O2 + 2 Hydroquinone <-> 2 H2O + 2 1,4-Benzoquinone (SABIO-RK)

Bacillus licheniformis: laccase (EC 1.10.3.2).
  - Hydroquinone + O2 => H2O + 1,4-Benzoquinone; cofactor Cu2+